An enzyme

## Reaction
- Hydrolysis of terminal non-reducing beta-D-galactose residues in beta-D-galactosides

## Reactions in KEGG
- Lactose + H2O <=> alpha-D-Glucose + D-Galactose (R01678)
- Lactose + H2O <=> alpha-D-Glucose + D-Galactose (R06098)
- Lactose + H2O <=> D-Glucose + beta-D-Galactose (R01100)
- Lactose + H2O <=> D-Glucose + beta-D-Galactose (R06114)
- Galactan + H2O <=> D-Galactose + Galactan (R01105)
- Lactosylceramide + H2O <=> Glucosylceramide + D-Galactose (R03355)
- D-Galactosyl-N-acetyl-D-galactosaminyl-(N-acetylneuraminyl)-D-galactosyl-D-glucosylceramide + H2O <=> N-Acetyl-D-galactosaminyl-(N-acetylneuraminyl)-D-galactosyl-D-glucosylceramide + D-Galactose (R04633)
- 3-Ketolactose + H2O <=> 3-Keto-beta-D-galactose + beta-D-Glucose (R04783)
- GA1 + H2O <=> GA2 + D-Galactose (R05112)
- Asialo-GM1 + H2O <=> GA2 + D-Galactose (R05994)
- GM1 + H2O <=> GM2 + D-Galactose (R06010)
- Lactosylceramide + H2O <=> Glucosylceramide + D-Galactose (R06099)
- 3-Ketolactose + H2O <=> 3-Keto-beta-D-galactose + beta-D-Glucose (R06144)
- G10534(n+1) + H2O <=> D-Galactose + G10534(n) (R06202)
- G01977 + H2O <=> G13073 + D-Galactose (R07807)

## Pathways
- Galactose metabolism (map00052)
- Other glycan degradation (map00511)
- Glycosaminoglycan degradation (map00531)
- Sphingolipid metabolism (map00600)
- Glycosphingolipid biosynthesis - ganglio series (map00604)
- Metabolic pathways (map01100)

Name of this enzyme: beta-galactosidase
EC 3.2.1.23
Class: Hydrolases > Glycosylases > Glycosidases, i.e. enzymes that hydrolyse O- and S-glycosyl compounds
Systematic name: beta-D-galactoside galactohydrolase
Also called: lactase (ambiguous); beta-lactosidase; maxilact; hydrolact; beta-D-lactosidase; S 2107; lactozym; trilactase; beta-D-galactanase; oryzatym; sumiklat

## Comment
- Some enzymes in this group hydrolyse alpha-L-arabinosides; some animal enzymes also hydrolyse beta-D-fucosides and beta-D-glucosides; cf. EC 3.2.1.108 lactase.

## Orthologs
- beta-galactosidase (lacZ, K01190): Arabidopsis AT3G54440; E. coli lacZ
- beta-galactosidase (GLB1, ELNR1, K12309): human GLB1; Arabidopsis BGAL17, BGAL2
- evolved beta-galactosidase subunit alpha (ebgA, K12111): E. coli ebgA
- beta-galactosidase (bgaB, lacA, K12308)

## History
- EC 3.2.1.23 created 1961, modified 1980

## References
- Blakely JA and MacKenzie SL. Purification and properties of a beta-hexosidase from Sporobolomyces singularis. Can J Biochem 47:1021-5 (1969) PMID:5389663
- Kuby SA and Lardy HA. Purification and kinetics of beta-D-galactosidase from Escherichia coli, strain K-12. J Am Chem Soc 75:890-896 (1953)
- Kuo CH and Wells WW. beta-Galactosidase from rat mammary gland. Its purification, properties, and role in the biosynthesis of 6beta-O-D-galactopyranosyl myo-inositol. J Biol Chem 253:3550-6 (1978) PMID:418065
- LANDMAN OE. Properties and induction of beta-galactosidase in Bacillus megaterium. Biochim Biophys Acta 23:558-69 (1957) PMID:13426167
- Llanillo M et al. beta-Galactosidase and beta-glucosidase activities of the same enzyme from rabbit liver. Int J Biochem 8:557-564 (1977)
- MONOD J and COHN M. [Biosynthesis induced by enzymes; enzymatic adaptation.] Adv Enzymol Relat Subj Biochem 13:67-119 (1952) PMID:14943665
- Wallenfels K and Malhotra OP. In: Boyer PD, Lardy H, Myrback K (eds). The Enzymes. 2nd ed. Vol. 4. New York: Academic Press; 1960. p. 409-430.
- Asp NG et al. Human small-intestinal beta-galactosidases. Separation and characterization of one lactase and one hetero beta-galactosidase. Biochem J 114:351-9 (1969) PMID:5822067
